Left side:
- pseudomonoyl-CoA C [pseudomonoyl-CoA C(4−)]: CHEBI:142977; formula C47H74N7O23P3S, charge -4; SMILES C/C(=C\C(=O)OCCCCCCCCC(=O)SCCNC(=O)CCNC(=O)[C@H](O)C(C)(C)COP(=O)([O-])OP(=O)([O-])OC[C@H]1O[C@@H](n2cnc3c(N)ncnc32)[C@H](O)[C@@H]1OP(=O)([O-])[O-])C[C@@H]1OC[C@H](C/C=C/[C@@H](C)[C@H](C)O)[C@@H](O)[C@H]1O
- holothin: CHEBI:194488; formula C5H4N2OS2, charge 0; SMILES Nc1c2sscc-2[nH]c1=O
Right side:
- pseudomonic acid C--holothin [pseudomonic acid C—holothin]: CHEBI:194489; formula C31H46N2O8S2, charge 0; SMILES C/C(=C\C(=O)OCCCCCCCCC(=O)Nc1c2sscc-2[nH]c1=O)C[C@@H]1OC[C@H](C/C=C/[C@@H](C)[C@H](C)O)[C@@H](O)[C@H]1O
- CoA [coenzyme A(4−)]: CHEBI:57287; formula C21H32N7O16P3S, charge -4; SMILES CC(C)(COP(=O)([O-])OP(=O)([O-])OC[C@H]1O[C@@H](n2cnc3c(N)ncnc32)[C@H](O)[C@@H]1OP(=O)([O-])[O-])[C@@H](O)C(=O)NCCC(=O)NCCS
Reaction SMILES (left to right): C/C(=C\C(=O)OCCCCCCCCC(=O)SCCNC(=O)CCNC(=O)[C@H](O)C(C)(C)COP(=O)([O-])OP(=O)([O-])OC[C@H]1O[C@@H](N2C=NC3=C2N=CN=C3N)[C@H](O)[C@@H]1OP(=O)([O-])[O-])C[C@@H]1OC[C@H](C/C=C/[C@@H](C)[C@H](C)O)[C@@H](O)[C@H]1O.NC1=C2SS/C=C\2NC1=O>>C/C(=C\C(=O)OCCCCCCCCC(=O)NC1=C2SSC=C2NC1=O)C[C@@H]1OC[C@H](C/C=C/[C@@H](C)[C@H](C)O)[C@@H](O)[C@H]1O.CC(C)(COP(=O)([O-])OP(=O)([O-])OC[C@H]1O[C@@H](N2C=NC3=C2N=CN=C3N)[C@H](O)[C@@H]1OP(=O)([O-])[O-])[C@@H](O)C(=O)NCCC(=O)NCCS
Status: approved, chemically balanced.

Enzymes curated in Swiss-Prot (1 proteins, 1 organisms):
- Pseudoalteromonas sp. (strain SANK 73390): holE, Holothin acyltransferase (F8J3H2; experimental; PMID:25726835)

Literature: PMID:25726835

These participants make up RHEA:75891: pseudomonoyl-CoA C + holothin = pseudomonic acid C--holothin + CoA
